Anthraquinones
Mus musculus, Comparative Toxicogenomics Database, MeSH D000880

Anthraquinones results in increased expression of mRNA:
- Insr, Irs1, Pdpk1, Slc2a4, Tbc1d4 (PMID 31071387)

Anthraquinones results in increased phosphorylation of protein:
- Akt1, Insr, Irs1, Pdpk1 (PMID 31071387)

Interactions in context:
- [INS1 protein co-treated with Anthraquinones] results in increased phosphorylation of AKT1 protein (PMID 31071387)
- 2-(4-morpholinyl)-8-phenyl-4H-1-benzopyran-4-one inhibits the reaction [[Anthraquinones co-treated with INS1 protein] affects the localization of SLC2A4 protein] (PMID 31071387)
- [Anthraquinones co-treated with INS1 protein] results in increased expression of and affects the localization of SLC2A4 protein (PMID 31071387)
- [Anthraquinones co-treated with INS1 protein] results in increased expression of TBC1D4 mRNA (PMID 31071387)
- [INS1 protein co-treated with Anthraquinones] results in increased expression of SLC2A4 mRNA (PMID 31071387)
- 2-(4-morpholinyl)-8-phenyl-4H-1-benzopyran-4-one inhibits the reaction [Anthraquinones affects the localization of SLC2A4 protein] (PMID 31071387)
- Anthraquinones results in increased expression of and affects the localization of SLC2A4 protein (PMID 31071387)

Effects on cell and tissue processes:
- Anthraquinones results in decreased cellular metabolic process, in Skin, Cell Line, Tumor (PMID 29970094)
- 2-(4-morpholinyl)-8-phenyl-4H-1-benzopyran-4-one inhibits the reaction [Anthraquinones promotes the reaction [INS1 protein results in increased glucose import]], in Muscle Fibers, Skeletal, Cell Line (PMID 31071387)
- 2-(4-morpholinyl)-8-phenyl-4H-1-benzopyran-4-one inhibits the reaction [Anthraquinones results in increased glucose import], in Muscle Fibers, Skeletal, Cell Line (PMID 31071387)
- Anthraquinones promotes the reaction [INS1 protein results in increased glucose import], in Muscle Fibers, Skeletal, Cell Line (PMID 31071387)
- Anthraquinones results in increased glucose import, in Muscle Fibers, Skeletal, Cell Line (PMID 31071387)
- Anthraquinones results in decreased membrane lipid catabolic process, in Heart, Microsomes (PMID 6411900)
- Anthraquinones results in decreased membrane lipid catabolic process, in Liver, Microsomes (PMID 6411900)
